Text mining of the figure suggests these Homo sapiens genes: ACAT2, C2, HMGCS2, FDPS, TM7SF2, NSDHL, HMGCR, MVK, MVD, LSS, PMVK, EBP, DHCR7, HSD17B7, SQLE, DHCR24

Caption: Proteins involved in the cholesterol biosynthesis pathway were differentially abundant (P < 0.10) in CL of gilts fed 20 (TRT1), 40 (TRT2), or 60 (TRT3) ppm Mn–amino acid complex compared with CL of gilts fed 20 ppm Mn sulfate (CON). Proteins in colored bold text were differentially abundant in at least one Mn–amino acid complex treatment compared with CON. Proteins in red were less abundant, whereas proteins in green were more abundant in Mn–amino acid complex treatments compared with CON. Fold changes and P-values associated with these proteins are listed in .
Paper: Evaluation of the molecular response of corpora lutea to manganese–amino acid complex supplementation in gilts. Jamie M Studer, et al. J Anim Sci. 2021 Sep;99(9):skab245. PMC8438545, F2
Pathway figure: Evaluation of the molecular response of corpora lutea to manganese–amino acid complex supplementation in gilts
